iECSF_1327: Transport
Organism: Escherichia coli SE15
15 reactions and 14 genes.

reaction | equation | compartment | EC | gene rule | PMID
OCDCEAt2pp: Octadecenoate transport via proton symport | H+ [periplasm] + Octadecenoate (n-C18:1) [periplasm] -> H+ [cytosol] + Octadecenoate (n-C18:1) [cytosol] | several | - | ECSF_2221 | -
GLYBt2pp_copy2: Glycine betaine transport via proton symport (periplasm) | Glycine betaine [periplasm] + H+ [periplasm] <-> Glycine betaine [cytosol] + H+ [cytosol] | several | - | ECSF_3991 | -
HDCAt2pp: Hexadecanoate transport via proton symport | H+ [periplasm] + Hexadecanoate (n-C16:0) [periplasm] -> H+ [cytosol] + Hexadecanoate (n-C16:0) [cytosol] | several | - | ECSF_2220 | -
DXYLUDtex: 1-deoxy-d-xyluose transport | 1-deoxy-D-xylulose [extracellular space] <-> 1-deoxy-D-xylulose [periplasm] | several | - | ECSF_0244 or ECSF_1329 or ECSF_2097 | -
CHITOBpts: Chitobiose transport via PTS | Chitobiose [periplasm] + Phosphoenolpyruvate [cytosol] -> Chitobiose-6-phosphate [cytosol] + Pyruvate [cytosol] | several | - | ECSF_1597 and ECSF_1599 and ECSF_1598 and ECSF_2279 and ECSF_2280 | - Closed in the default model.
RNAMtpp: Nicotinamide riboside transport | N Ribosylnicotinamide [periplasm] -> N Ribosylnicotinamide [cytosol] | several | - | ECSF_0677 | -
OCDCAt2pp: Octadecanoate transport via proton symport | H+ [periplasm] + Octadecanoate (n-C18:0) [periplasm] -> H+ [cytosol] + Octadecanoate (n-C18:0) [cytosol] | several | - | ECSF_2221 | -
TCBt2ex: Tricarballylate transport into periplasm | Tricarballylate [extracellular space] -> Tricarballylate [periplasm] | several | - | - | -
GULNLtex: L-gulonate transport | L-gulonate [extracellular space] <-> L-gulonate [periplasm] | several | - | ECSF_0244 or ECSF_1329 or ECSF_2097 | -
TTDCAt2pp: Tetradecanoate transport via proton symport | H+ [periplasm] + Tetradecanoate (n-C14:0) [periplasm] -> H+ [cytosol] + Tetradecanoate (n-C14:0) [cytosol] | several | - | ECSF_2223 | -
DDCAt2pp: Dodecanoate transport via proton symport | Dodecanoate (n-C12:0) [periplasm] + H+ [periplasm] -> Dodecanoate (n-C12:0) [cytosol] + H+ [cytosol] | several | - | ECSF_2223 | -
LEUt4rpp: L-leucine transport in via sodium symport | L-Leucine [periplasm] + Sodium [periplasm] <-> L-Leucine [cytosol] + Sodium [cytosol] | several | - | ECSF_0361 | -
INOSTtpp: Myo-inositol transport | H+ [periplasm] + Myo-Inositol [periplasm] -> H+ [cytosol] + Myo-Inositol [cytosol] | several | - | - | -
INSTt2: Inositol transport in via proton symport | H+ [extracellular space] + Myo-Inositol [extracellular space] <-> H+ [cytosol] + Myo-Inositol [cytosol] | several | - | - | -
4HTHRtex: 4-hydroxy-L-threonine transport | 4-Hydroxy-L-threonine [extracellular space] <-> 4-Hydroxy-L-threonine [periplasm] | several | - | ECSF_0244 or ECSF_1329 or ECSF_2097 | -

Genes: ECSF_2221, ECSF_3991, ECSF_2220, ECSF_0244, ECSF_1329, ECSF_2097, ECSF_1597, ECSF_1599, ECSF_1598, ECSF_2279, ECSF_2280, ECSF_0677, ECSF_2223, ECSF_0361